Chromium (VI) (cpd20419) in ModelSEED biochemistry

formula Cr, charge 6, mass 52.0; SMILES [Cr+6]; InChIKey JOPOVCBBYLSVDA-UHFFFAOYSA-N

Synonyms: Chromium hexavalent ion; Chromium ion (6+); Cr(6+); Cr(VI); Cr6+; chromium hexavalent ion; chromium(6+); chromium(6+) ion

KEGG C19161; MetaCyc CR+6; ChEBI 33007

Consumed in:
- O2 + Chromium (VI) + 2 NADH-P-OR-NOP <=> H2O2 + Chromium (III) + 2 NAD-P-OR-NOP (rxn26048)
- 2 NADPH + O2 + Chromium (VI) => 2 NADP + H2O2 + Chromium (III) (rxn37433)
- 2 NADH + O2 + Chromium (VI) => 2 NAD + H2O2 + Chromium (III) (rxn37434)
- O2 + Chromium (VI) + 2 NADH-P-OR-NOP <=> 2 H+ + O2- + Chromium (III) + 2 NAD-P-OR-NOP (rxn45611)
- 2 NADPH + O2 + Chromium (VI) => 2 NADP + 2 H+ + O2- + Chromium (III) (rxn51902)
- 2 NADH + O2 + Chromium (VI) => 2 NAD + 2 H+ + O2- + Chromium (III) (rxn51903)